Reaction: 1-deoxy-L-glycero-tetrulose 4-phosphate (MNXM1102295) + 4--1-D-Ribitylamino-5-aminouracil (MNXM1371814) = 6,7-dimethyl-8-(1-D-ribityl)lumazine (MNXM1364402) + O2 (MNXM735438) + phosphate (MNXM9)
Not balanced or not checked.

The same reaction in each source database:
- ModelSEED: 4--1-D-Ribitylamino-5-aminouracil + 3-4-dihydroxy-2-butanone4-phosphate = O2 + Phosphate + 5 H+ + 6-7-Dimethyl-8--1-D-ribityllumazine

Names: LUMAZINESYN-RXN; reac_478

Source identifiers: ModelSEED rxn30727
MetaNetX MNXR179375
